EC 2.4.1.337: 1,2-diacylglycerol 3-alpha-glucosyltransferase

Reaction catalysed:
- a 1,2-diacyl-sn-glycerol + UDP-alpha-D-glucose = a 1,2-diacyl-3-O-(alpha-D-glucopyranosyl)-sn-glycerol + UDP + H(+)
Other names: 1,2-diacylglycerol 3-glucosyltransferase; UDP-glucose-diacylglycerol glucosyltransferase; uridine diphosphoglucose-diacylglycerol glucosyltransferase
Comments:
- The enzyme from the bacterium Acholeplasma laidlawii, which lacks a celll wall, produces the major non-bilayer lipid in the organism.
- The enzyme from the bacterium Agrobacterium tumefaciens acts under phosphate deprivation, generating glycolipids as surrogates for phospholipids.
- The enzyme belongs to the GT4 family of configuration-retaining glycosyltransferases.
- Many diacylglycerols with long-chain acyl groups can act as acceptors. cf. EC 2.4.1.336.
- Formerly EC 2.4.1.157.
Class: Transferases (EC 2.-.-.-) > Glycosyltransferases (EC 2.4.-.-) > Hexosyltransferases (EC 2.4.1.-)
Rhea reactions: a 1,2-diacyl-sn-glycerol + UDP-alpha-D-glucose = a 1,2-diacyl-3-O-(alpha-D-glucopyranosyl)-sn-glycerol + UDP + H(+) (RHEA:47612)
Cofactors recorded on its proteins: Mg(2+) (3)
Pathways recorded on its proteins:
- Glycolipid metabolism; diglucosyl-diacylglycerol biosynthesis (1)

Swiss-Prot proteins (3 in 2 organisms):
- Acholeplasma laidlawii: mgs (Q93P60), dgs (Q8KQL6)
- Streptococcus pneumoniae (strain ATCC BAA-255 / R6): spr0982 (Q8CWR6)
